Caption: NAD+biosynthetic pathways in various organisms. (a) The de novo pathway from tryptophan and the salvage pathway through nicotinamide (NIC) and nicotinic acid (NA) in the budding yeast Saccharomyces cerevisiae. These pathways are also conserved in invertebrates. Pnc1, nicotinamidase; Npt1, nicotinic acid phosphoribosyltransferase; Nma1, 2, nicotinic acid mononucleotide adenylyltransferase 1, 2; Qns1, NAD synthetase; Qpt1, quinolinic acid phosphoribosyltransfease; Nrk1, nicotinamide ribose kinase 1; Pho5, 8, phosphatase 5, 8; Urh1, Pnp1, nucleosidases; Nnt1, nicotinamide-N-methyltransferase. (b) NAD+biosynthetic pathways in mammals. In mammals, NAD+ can be synthesized from tryptophan, nicotinic acid (NA) and nicotinamide (NIC) (two forms of vitamin B3), and nicotinamide riboside (NR). NIC is a predominant NAD+ precursor in mammals. The de novo pathway and the NAD+biosynthetic pathway from nicotinic acid are evolutionarily conserved, whereas the NAD+biosynthetic pathway from nicotinamide is mediated by nicotinamide phosphoribosyltransferase (Nampt). While multiple enzymes break NAD+ into nicotinamide and ADP-ribose, only sirtuins are shown in this figure. The resultant NIC is also converted to 1-methylnicotinamide by nicotinamide-N-methyltransferase (Nnmt). Mammals have two NR kinases (Nrk1 and 2) and ecto-5′-nucleotidase CD73 to produce NMN and NR, respectively. NaMN, nicotinic acid mononucleotide; NMN, nicotinamide mononucleotide.
Paper: NAD+ and Sirtuins in Aging and Disease. Shin-ichiro Imai, et al. Trends Cell Biol. ;24(8):464-471. PMC4112140, F2
Pathway figure: NAD+biosynthetic pathways in various organisms
